NUP210: innate immunity interactions
Curated in InnateDB. Organism: Homo sapiens.

- ADRB2 physically associates with NUP210 (physical association). coimmunoprecipitation, epithelial cell, embryonic kidney cell line, PMID 23798571
- EEB physically associates with NUP210 (physical association). anti bait coimmunoprecipitation, epithelial cell, prostate gland, PMID 24457600